Mulberrin
Rattus norvegicus, Comparative Toxicogenomics Database, MeSH C000629744

Mulberrin results in decreased activity of protein:
- Ces1e (PMID 37353134)
